Target: ILDR1
Organism: Homo sapiens
Identifier: Q86SU0
Protein name: Immunoglobulin-like domain-containing receptor 1

Regulation collected from pathway and interaction resources:
1. CR2 (Complement receptor type 2) acts on ILDR1 [Cellinker; PMID 32589946]
2. FCGR1A (High affinity immunoglobulin gamma Fc receptor I) acts on ILDR1 [Cellinker, Wojtowicz2020; PMID 32822567]
3. FCGR2A (Low affinity immunoglobulin gamma Fc region receptor II-a) acts on ILDR1 [Cellinker, Wojtowicz2020; PMID 32822567]
4. IGDCC3 (Immunoglobulin superfamily DCC subclass member 3) acts on ILDR1 [Cellinker, Wojtowicz2020; PMID 32822567]
5. IL6R (Interleukin-6 receptor subunit alpha) acts on ILDR1 [Cellinker, Wojtowicz2020; PMID 32822567]
6. KIAA0319L (Dyslexia-associated protein KIAA0319-like protein) acts on ILDR1 [Cellinker; PMID 32589946]
7. LILRB1 (Leukocyte immunoglobulin-like receptor subfamily B member 1) acts on ILDR1 [Cellinker, Wojtowicz2020; PMID 32822567]
8. MXRA5 (Matrix-remodeling-associated protein 5) acts on ILDR1 [Cellinker, Wojtowicz2020; PMID 32822567]
9. PILRB (Paired immunoglobulin-like type 2 receptor beta) acts on ILDR1 [Cellinker, Wojtowicz2020; PMID 32822567]

Intercellular roles and location: adhesion, cell adhesion, cell surface, intracellular, plasma membrane, plasma membrane transmembrane, receptor, tight junction, transmembrane